Coexpression network of CAD genes and metabolic pathway genes
Metabolic Pathway Genes Associated with Susceptibility Genes to Coronary Artery Disease. Heng Lu, et al. Int J Genomics. 2018;2018:9025841. PMC5828413, F2

Coexpression network of CAD genes and metabolic pathway genes. The connection indicates the Pearson correlation factor r > 0.6.

Candidate Homo sapiens genes, from OCR of the figure and alias matching: RASD2, RPE, AHCY, PCSK2, ATIC, DGKB, NMNAT2, WDR12, HS6ST3, ADSL, ADCY2, GRM7, FMN2, ADCY1, PAICS, ACSBG1, SYT2, GAD2, PPP2R2C, NALCN, ACSL6, NDST3, MAP4, SCD5, GART, FUT9, DHFR, PDXP, AGPAT4, ITPKA, MELK, UMPS, POLE2, RRM2, GGH, AGT, TYMS, GMPS, GLB1, RRM1, DNMT1, DAP, DDOST, MGAT2, CKM, COX6A2, HSD3B2, HS3ST2, ACSBG2, NMRK2, PYGM, PGK2, CYP17A1, C5orf47, ENO3, MYH7, FBP2, LDHAL6B, CYP21A2, PGAM2, CKMT2, CA3, PLCE1, CYP24A1, PNLIPRP3, MTHFR, GSTO2, CYP19A1, NOS3, AOC3, PAPPA2, MYH11, SEZ6L, ACP1, GALNT13, QDPR, NUDT5, HLA-DRB1
